AlphaE beta7 integrin cell surface interactions
Source: NCI Pathway Interaction Database, through Pathway Commons. Organism: Homo sapiens.
The pairs below are inferred automatically from reactions and complexes. Any citations are for those, not for the pair itself.

Network:
Found in complexes with one another: CDH1, ITGAE, ITGB7 [PMID 10837471, 12297042, 14681455, 19693543].

Genes (3): CDH1, ITGAE, ITGB7